# 2,5-Diamino-6-(5'-triphosphoryl-3',4'-trihydroxy-2'-oxopentyl)-amino-4-oxopyrimidine + 2 S-Adenosyl-L-methionine <=> 6-(3'-Triphosphoryl-1'-methylglyceryl)-7-methyl-7,8-dihydrobiopterin + 2 S-Adenosyl-L-homocysteine + H2O
KEGG reaction R05122

[Equation]
2,5-Diamino-6-(5'-triphosphoryl-3',4'-trihydroxy-2'-oxopentyl)-amino-4-oxopyrimidine + 2 S-Adenosyl-L-methionine <=> 6-(3'-Triphosphoryl-1'-methylglyceryl)-7-methyl-7,8-dihydrobiopterin + 2 S-Adenosyl-L-homocysteine + H2O

[Compounds]
- H2O (C00001, H2O)
- S-Adenosyl-L-methionine (C00019, C15H22N6O5S)
- S-Adenosyl-L-homocysteine (C00021, C14H20N6O5S)
- 2,5-Diamino-6-(5'-triphosphoryl-3',4'-trihydroxy-2'-oxopentyl)-amino-4-oxopyrimidine (C06148, C9H18N5O14P3)
- 6-(3'-Triphosphoryl-1'-methylglyceryl)-7-methyl-7,8-dihydrobiopterin (C06149, C11H20N5O13P3)

[Substrate-product pairs]
- S-Adenosyl-L-methionine / S-Adenosyl-L-homocysteine (RC00003)
- 2,5-Diamino-6-(5'-triphosphoryl-3',4'-trihydroxy-2'-oxopentyl)-amino-4-oxopyrimidine / 6-(3'-Triphosphoryl-1'-methylglyceryl)-7-methyl-7,8-dihydrobiopterin (RC01271)

[Comment]
- incomplete reaction
